Reaction: 2-oxoglutarate + gibberellin A19 + O2 = CO2 + H(+) + succinate + gibberellin A17
Mass and charge balanced.

The same reaction in each source database:
- MetaCyc: gibberellin A19 + dioxygen + 2-oxoglutarate => H+ + gibberellin A17 + succinate + CO2
- Rhea: gibberellin A19 + 2-oxoglutarate + O2 = gibberellin A17 + succinate + CO2 + H(+)
- ModelSEED: O2 + 2-Oxoglutarate + Gibberellin 19 = CO2 + Succinate + H+ + GA17

Names: RXN1F-101.c
EC numbers: 1.14.11; 1.14.11.-
Source identifiers: MetaCyc RXN1F-101, Rhea 60804, ModelSEED rxn26499
MetaNetX MNXR123437
